Organism: Homo sapiens

Regulation collected from pathway and interaction resources:
- EFNB1 (Ephrin-B1) activates [this gene product] [CellCall, CellChatDB, CellPhoneDB, CellTalkDB, DLRP, EMBRACE, Fantom5, HPMR, HPRD, ICELLNET, KEGG, Ramilowski2015, SIGNOR, STRING, SignaLink3, Wang, connectomeDB2020, iTALK; PMID 10669731, 11713248, 12223469, 9330863, 15114347, 24003208, 11114742, 23331499, 9267020]
- EFNB2 (Ephrin-B2) activates [this gene product] [CellCall, CellChatDB, CellPhoneDB, CellTalkDB, DLRP, EMBRACE, Fantom5, HPMR, HPRD, ICELLNET, Ramilowski2015, STRING, SignaLink3, Wang, connectomeDB2020, iTALK; PMID 10066262, 8559144, 9330863, 15114347, 24003208, 11114742, 23331499, 9576626]
- [this gene product] ([this gene product]) activates [this gene product] [HINT, HPRD, HPRD-phos, PhosphoSite, SIGNOR, iPTMnet, phosphoELM; PMID 24677421, 28459525, 10669731, 17389395, 8798570, 12223469, 7731717, 9430661]
- EFNB3 (Ephrin-B3) acts on [this gene product] [CellCall, CellChatDB, CellPhoneDB, CellTalkDB, DLRP, EMBRACE, ICELLNET, LRdb, STRING, Wang, connectomeDB2020, iTALK; PMID 15114347, 28589441, 24003208, 11114742]
- EFNA1 (Ephrin-A1) acts on [this gene product] [CellTalkDB, EMBRACE, Fantom5, HPRD, Ramilowski2015, iTALK; PMID 8755474, 7973638, 8070404]
- CNKSR1 (Connector enhancer of kinase suppressor of ras 1) activates [this gene product] [SIGNOR; PMID 26319181]
- EFNA3 (Ephrin-A3) activates [this gene product] [CellTalkDB, EMBRACE, Fantom5, HPMR, Ramilowski2015, Wang, connectomeDB2020, iTALK; PMID 9330863]
- EFNA4-EFNA3 acts on [this gene product] [EMBRACE, Ramilowski2015; PMID 9330863]
- EFNA5 (Ephrin-A5) acts on [this gene product] [CellTalkDB, EMBRACE, Fantom5, HPRD, Ramilowski2015, connectomeDB2020, iTALK; PMID 9245480]
- Signalling regulators without a cited paper, each activates [this gene product]: BLK, FGR, FYN, HCK, LCK, LYN, PTPN13, SRC, YES1 [Wang]
- CTCF (Transcriptional repressor CTCF) induces transcription of [this gene product] [DoRothEA-A, ENCODE-proximal, ORegAnno, PAZAR, ReMap, DoRothEA confidence A; PMID 22951020]
- E2F4 (Transcription factor E2F4) regulates transcription of [this gene product] [HTRIdb; PMID 17531812]
- PAX6 (Paired box protein Pax-6) represses transcription of [this gene product] [Pavlidis2021; PMID 26138486]
- hsa-miR-128a targets the mRNA of [this gene product] [miRTarBase; PMID 23835497]
- Small molecules without a cited paper, each acts on [this gene product]: 16722836, 25126798, 3081361 [CancerDrugsDB]
- Phosphorylation at Tyr594 by [this gene product] [HPRD, KEA, PhosphoSite, RLIMS-P, SIGNOR, phosphoELM; PMID 10669731, 17389395, 9430661, 12223469, 23181695]
- Phosphorylation at Tyr928 by [this gene product] [HPRD, KEA, PhosphoSite, SIGNOR; PMID 8798570, 12223469, 7731717]

Intercellular roles and location: adhesion, cell adhesion, cell surface, cell surface ligand, extracellular, intracellular, plasma membrane, plasma membrane transmembrane, receptor, transmembrane, transmembrane predicted
NetPath pathways: Epidermal growth factor receptor (EGFR)
SignaLink pathways: Receptor tyrosine kinase

Target: EPHB1
Identifier: P54762
Protein name: Ephrin type-B receptor 1